Decreased SIRT1 expression leads to Increased activation, Nuclear factor kappa B (NF-kB)
Key event relationship 2611, AOP-Wiki
Upstream event: Decreased SIRT1 expression
Downstream event: Increased activation, Nuclear factor kappa B (NF-kB)

Taxa (evidence): human and other cells in culture (high), human (moderate), mice (moderate)
Life stages: Not Otherwise Specified
Sex: Female (high)

Part of:
- DNA damage and mutations leading to Metastatic Breast Cancer (AOP 443)

Description:
Upstream event: Decreased, SIRT1
Downstream event: NF kB activity, Increased
The described Key Event Relationship (KER) delineates a sequence of events involving the regulatory impact of SIRT1 and its downstream effects. The upstream event is characterized by "Decreased SIRT1," indicating a reduction in the levels or activity of the protein SIRT1. SIRT1 is a member of the sirtuin family of proteins that plays a role in various cellular processes, including gene expression regulation and stress response.
The downstream event in this KER is an "Increased NF-κB activity," signifying an elevation in the activity of the nuclear factor kappa B (NF-κB) signaling pathway. SIRT1 has been recognized as a modulator of NF-κB activity. Decreased SIRT1 levels can lead to enhanced NF-κB activity, potentially due to the loss of SIRT1-mediated deacetylation and inhibition of NF-κB transcriptional activity.
This KER underscores the intricate interplay between proteins and signaling pathways within the cell, where changes in the levels of one protein, like SIRT1, can impact downstream signaling and cellular responses. The reduction in SIRT1 levels can contribute to heightened NF-κB activity, which in turn may influence various cellular processes, including inflammation, immune responses, and stress-related pathways.

Evidence collection:
In alignment with OECD guidelines, an evidence collection approach was meticulously executed to validate the Key Event Relationship (KER) "Decrease in SIRT1 levels leads to Increased activation of Nuclear factor kappa B (NF-kB)." Commencing with decreased SIRT1 levels, a multitude of molecular techniques was harnessed. Western blotting and quantitative real-time polymerase chain reaction (qRT-PCR) were employed to quantify SIRT1 protein and mRNA expression, respectively, corroborating the reduction in SIRT1. Complementary investigations, utilizing overexpression and knockdown experiments, further affirmed the role of SIRT1 in modulating NF-kB activity.
Mechanistic insights were gleaned through signaling pathway analyses that demonstrated the interplay between SIRT1 and NF-kB. Cellular assays investigating NF-kB translocation, DNA binding, and transcriptional activity substantiated the relationship, showing that reduced SIRT1 levels corresponded to heightened NF-kB activation. These findings were supported by studies elucidating the deacetylase activity of SIRT1 on NF-kB's regulatory proteins.
Additionally, validation through pharmacological and genetic manipulations bolstered the mechanistic plausibility. Experiments involving SIRT1 activators or inhibitors yielded corresponding changes in NF-kB activity. Cross-validation across cell lines, animal models, and human samples ensured the robustness and broad applicability of the relationship.
Real-world relevance was established by observing the consequences of SIRT1 deficiency or inhibition in scenarios involving inflammation, oxidative stress, and disease. Integrating results from varied experimental settings, mechanistic investigations, and relevant contextual studies aligned with OECD principles, a robust and substantiated evidence base for the KER "Decrease in SIRT1 levels leads to Increased activation of Nuclear factor kappa B (NF-kB)" was successfully constructed.

Weight of evidence:
SIRT1 deacetylates NFkB. In the context of NFkB, all of the evidence so far points to its signalling being inhibited after SIRT1 deacetylation (Morris, 2012). SIRT1 or SIRT1 activation by resveratrol and other polyphenols, in fact, has been found to reduce inflammatory response by deacetylating and inhibiting NFkB in both in vitro and in vivo investigations. The essential significance of NFkB in many cellular processes implicated in inflammation, ageing, cancer, and other diseases makes these findings particularly intriguing.

Biological plausibility:
-The acetylation of many lysines on NFkB has been identified, which leads to its activation (Kiernan et al., 2003). A novel class of deacetylases known as Sirtuins has heightened interest in modulating NFkB activity. The activation of sirtuins actually inhibits NFkB.
- According to Yeung et al, SIRT1 can directly interact with and deacetylate the RelA/p65 component of the NF-B complex (Yeung et al.,2004). Deacetylation of Lys310 decreased the transactivation ability of the RelA/p65 subunit and, as a result, lowered the transcription of NF-B-dependent genes. Furthermore, deacetylation of Lys310 in the RelA/p65 protein exposed it to methylation at Lys314 and Lys315, resulting in increased ubiquitination and destruction of the protein (Yang et al.,2010). SIRT1 inhibition of NF-B signalling has been demonstrated in a number of recent studies, and activation of SIRT1 could ameliorate a variety of NF-B-driven inflammatory and metabolic illnesses (Salminen et al.,2008; Yu et al.,2010; Yao et al.,2012; Xie et al.,2013).
SIRT1 suppresses NF-B signalling either directly by deacetylating the RelA/p65 subunit or indirectly by triggering repressive transcriptional complexes, which frequently involve heterochromatin formation at NF-B promoter regions. SIRT1 expression and signalling are both inhibited by NF-B.
Zhang et al. found that overexpressing RelA/p65 protein increased SIRT1 expression at both the transcriptional and protein levels (36 h treatment), whereas knocking down RelA/p65 expression decreased TNF-induced SIRT1 expression (8 h treatment)(Zhang et al.,2010). They also discovered that the RelA/p65 protein may bind to the SIRT1 promoter's NF-B motifs. These findings suggest that NF-B may promote SIRT1 expression. Given that SIRT1 induction appeared to occur much later than NF-B activation, it appears that this action could represent a feedback response limiting inflammation and eventually generating endotoxin tolerance.

Empirical evidence:
- According to Lu et al, SIRT1 inhibited the growth of gastric cancer through inhibiting the activation of STAT3 and NF-B (Lu et al.,2014). The goal was to look at SIRT1's regulatory effects on gastric cancer (GC) cells (AGS and MKN-45) as well as the links between SIRT1 and STAT3 and NF-B activation in GC cells. The SIRT1 activator (resveratrol RSV) was discovered to contribute to the repression of viability and increase of senescence, which was reversed by SIRT1 inhibitor (nicotinamide NA) and SIRT1 depletion using the CCK-8 and SA-β-gal assays, respectively. SIRT1 activation (RSV supplement) reduced not only STAT3 activation, including STAT3 mRNA level, c-myc mRNA level, phosphorylated STAT3 (pSTAT3) proteins, and acetylizad STAT3 (acSTAT3) proteins, but also pNF-B p65 and acNF-B p65 suppression. The effects of RSV were reversed by NA.
- Furthermore, when STAT3 or NF-B were knocked down, neither RSV nor NA could affect cellular survival or senescence in MKN-45 cells. Overall, the outcomes of the study revealed that SIRT1 activation could cause GC in vitro to lose viability and senescence. Furthermore, our findings demonstrated that SIRT1 inhibited proliferation in GC cells and was related with deacetylation-mediated suppression of STAT3 and NF-B protein activation.
- The levels of SIRT1 protein expression in non-small-cell lung cancer (NSCLC) cell lines were examined in a study by Yeung et al.,2004. In comparison to immortalised epithelial human lung NL-20 cells, NSCLC cells exhibit significant quantities of SIRT1 protein, as reported by other researchers (Luo et al, 2001; Vaziri et al, 2001).
- Pharmacological modulators of Sirtuin activity were employed to see if NF-kB transcription was regulated by Sirtuins (Landry et al, 2000; Bedalov et al, 2001; Howitz et al, 2003).
Transient luciferase reporter experiments revealed that cells pretreated with resveratrol had very minimal NF-kB transcription following the presence of TNFa. TNFa-induced NF-kB activity was boosted when cells were pretreated with the Sirtuin inhibitors nicotinamide or splitomicin. NF-kB transcription was also potentiated in cells treated with trichostatin A (TSA), an HDAC class I and class II inhibitor, as expected.

Uncertainties and inconsistencies:
- SIRT1 can inhibit NF-κB signaling directly or indirectly, in turn the NF-κB system suppresses SIRT1-mediated functions by inhibiting the downstream targets of SIRT1. Given that SIRT1 and NF-κB signaling have antagonistic characteristics, these pathways control many of the physiologically relevant metabolic and inflammatory switches required for the maintenance of cellular and organismal homeostasis.
- PGC-1 is a downstream target of the SIRT/AMPK signalling cascade that promotes oxidative metabolism by promoting mitochondrial biogenesis (Fernandez et al.,2011). In cardiac cells, Alvarez-Guardia et al. found that the RelA/p65 member of the NF-B complex was constitutively linked to the PGC-1 protein. They also discovered that activating NF-B after TNF exposure boosted the association between the RelA/p65 and PGC-1 proteins, resulting in an increase in glucose oxidation (Alvarez et al., 2010). These findings show that deacetylation of PGC-1 promotes mitochondrial oxidative respiration, whereas activation of NF-B signalling inhibits SIRT1/PGC-1 communication and activates aerobic glycolysis. This shift is known as the Warburg effect, which can be seen in cancer cells but also in ageing (Salminen et al., 2010). Overexpression of PGC-1, on the other hand, decreased the transcriptional activity of NF-B by lowering the phosphorylation of the transactivating RelA/p65 component(Eisele et al.,2013)

Known modulating factors:
- NF-B can be activated by cytokines (TNF-, IL-1), growth factors (EGF), bacterial and viral products (lipopolysaccharide (LPS), dsRNA), UV and ionising radiation, reactive oxygen species (ROS), DNA damage, and oncogenic stress from inside the cells. Almost all stimuli eventually activate a large cytoplasmic protein complex called the inhibitor of B (IB) kinase (IKK) complex via a so-called "canonical pathway." The exact composition of this complex is unknown, however it has three fundamental components: IKK1/IKK, IKK2/IKK, and NEMO/IKK. IB is phosphorylated by the activated IKK complex, which marks it for destruction by the -transducin repeat-containing protein (-TrCP)-dependent E3 ubiquitin ligase-mediated proteasomal degradation pathway (Liu et al., 2012;Li et al., 2002). As a result, unbound NF-B dimers can go from the cytoplasm to the nucleus, bind to DNA, and control gene transcription.
- SIRT6 is a nuclear sirtuin that regulates the acetylation status and transcriptional activity of HIF1 and NFkB. SIRT6 deacetylates histone 3 lysine 8 (H3K9) at HIF1 target gene promoters and so acts as a corepressor of HIF1 transcriptional activity. SIRT6 modulation of glucose flow appears to be crucial, as SIRT6 deficiency results in fatal hypoglycemia (Zhong et al., 2010). SIRT6 inhibits NFkB function through a mechanism that is strikingly similar. SIRT6 also deacetylates H3K9 on the promoters of specific NFkB target genes, reducing NFkB's accessibility to these promoters (Kawahara et al., 2009). SIRT6 has a compensating impact in SIRT1 deficient animals, attenuating the enhanced NFkB activity due to an elevated acetylation state (Schug et al., 2010). Finally, although having different methods, both SIRT1 and SIRT6 are negative regulators of NFkB activity.
- SIRT2 has been demonstrated to deacetylate the cytoplasmic lysine 310 (K310) of NFkB subunit p65 (Rothgiesser et al., 2010). SIRT2 suppresses NFkB activation and transcription of NFkB target genes in response to TNF stimulation in this way (Rothgiesser et al., 2010). After TNF exposure, SIRT2 silenced cells show higher NFkB activity and a reduced probability of cell death (Rothgiesser et al., 2010). As a result, SIRT2 in the cytosol and SIRT1 in the nucleus can both deacetylate NFkB.

Quantitative understanding:
| Method/ measurement reference | Reliability | Strength of evidence | Assay fit for purpose | Repeatability/ reproducibility | Direct measure
Human cell line | qRT-PCR,,Luciferase reporter assay Cell based HDAC assay(Luo et al.,2001) | Yes | Strong | Yes | Yes | Yes
Humans | qRT-PCR,immunohistochemistry (McGlynn et al.,2014) | Yes | Strong | Yes | Yes | Yes
Mouse | qRT-PCR,Southern and northern blotting, reporter gene assay(Paul et al.,2008) | Yes | Low | Yes | Yes | Yes

Response-response relationship:
- Studies have been done on pancreatic cancer cells, Joudah et colleagues investigated the processes and correlations between SIRT1 and NF-B activation .The results showed that a 1 µM SIRT1 aptamer might limit NF-B activation by increasing SIRT1 protein activity(Joudah et al.,2021). According to the findings of SIRT1 aptamer mechanisms, it is possible that SIRT1 aptamer will be used in the treatment of pancreatic cancer in the future.
-To explore the mechanism of SIRT1 aptamer in cell lines, SIRT1 activity was measured in parallel on Aspc-1, BxPc-3, and Capan-2 cell lines under the same conditions. SIRT1 activity was measured in BxPc-3 cell lines using SIRT1 aptamer at 0.25, 0.5, and 1M. Then, using 100M resveratrol (SIRT1 activator control), 100M suramin, and nicotinamide(SIRT1 inhibitor control), assess its activity .
-The results revealed that using SIRT1 aptamer at 1M boosted SIRT1 activity in Capan-2 cells when compared to high concentrations of 100M resveratrol, 100M Suramin, and 100M Nicotinamide.
-The activation of SIRT1 in the Aspc-1 cell line when treated with SIRT1 at 1µM was higher than that of 100µM resveratrol, Suramin, and Nicotinamide.
-the effect of SIRT1 aptamer on NF-kB activation was determined in nuclear extracts of BxPC-3, Capan-2, and AsPC-1 cell lines using an ELISA-based test to measure the capacity of NF-kB p65 subunit for DNA-binding.
-At 1 µM, adding a SIRT1 aptamer caused biphasic alterations in NF-kB. At 8 hours, NF-kB binding activity in Bx-PC-3, Capan-2, and AsPC-1 cell lines was reduced by 150 percent, 130 percent, and 130 percent, respectively, compared to control 100 percent. In Bx-PC-3,Capan-2, and AsPC-1 cell lines, the decline was 180 percent, 145 percent, and 140 percent of the control 100 percent, P<0.005 at 16 hours respectively.

Time scale:
The events connected by this KER occur within hours.

Feedback loops:
- SIRT1 and AMPK have a close interaction in the control of energy metabolism and inflammation as they can promote each other's activity (Ruderman et al., 2010). SIRT1 stimulates AMPK by deacetylating LKB1, which then activates AMPK (Lan et al., 2008), whereas AMPK promotes the synthesis of cellular NAD+, which is necessary for SIRT1 activity (Canto et al.,2009). SIRT1 and AMPK have many similar activities in the control of energy metabolism as a result of this positive feedback.
- AMPK appears to be an efficient inhibitor of NF-B signalling and inflammatory reactions, according to new research. This topic was recent discussed in depth (Salminen et al.,2011). In a nutshell, AMPK inhibits RelA/p65 by activating SIRT1. PGC-1 is also phosphorylated by AMPK, which increases its activation (Canto et al.,2009). As a result, PGC-1 can block RelA/p65-mediated NF-B signalling.
- The transcription factor FoxO3a, which is involved in metabolic and immunological homeostasis, was activated by AMPK (Eijkelenboom et al.,2013). Overexpression of FoxO3a decreased NF-B activation in cultured cells, such as after TNF treatment, by suppressing nuclear translocation of the RelA/p65 component. The inhibition of NF-B signalling by FoxO3a was corroborated in a study (Lee et al.,2008) who found that overexpression of FoxO3a caused the production of B-Ras1, an inhibitor of NF-B activation. However, FoxO3a has recently been discovered to activate the NF-B system via BCL10, which is expressed in B lymphocytes (Li et al., 2012).

Taxonomic applicability:
The KER has been noted in human and animal cell lines irrespevtive of gender or any specific life stage.

References:
Alvarez-Guardia, D., Palomer, X., Coll, T., Davidson, M. M., Chan, T. O., Feldman, A. M., ... & Vázquez-Carrera, M. (2010). The p65 subunit of NF-κB binds to PGC-1α, linking inflammation and metabolic disturbances in cardiac cells. Cardiovascular research, 87(3), 449-458.
Bedalov, A., Gatbonton, T., Irvine, W. P., Gottschling, D. E., & Simon, J. A. (2001). Identification of a small molecule inhibitor of Sir2p. Proceedings of the National Academy of Sciences, 98(26), 15113-15118.
Cantó, C., Gerhart-Hines, Z., Feige, J. N., Lagouge, M., Noriega, L., Milne, J. C., ... & Auwerx, J. (2009). AMPK regulates energy expenditure by modulating NAD+ metabolism and SIRT1 activity. Nature, 458(7241), 1056-1060.
Cantó, C., & Auwerx, J. (2009). PGC-1alpha, SIRT1 and AMPK, an energy sensing network that controls energy expenditure. Current opinion in lipidology, 20(2), 98.
Eijkelenboom, A., & Burgering, B. M. (2013). FOXOs: signalling integrators for homeostasis maintenance. Nature reviews Molecular cell biology, 14(2), 83-97.
Fernandez-Marcos, P. J., & Auwerx, J. (2011). Regulation of PGC-1α, a nodal regulator of mitochondrial biogenesis. The American journal of clinical nutrition, 93(4), 884S-890S.
Howitz, K. T., Bitterman, K. J., Cohen, H. Y., Lamming, D. W., Lavu, S., Wood, J. G., ... & Sinclair, D. A. (2003). Small molecule activators of sirtuins extend Saccharomyces cerevisiae lifespan. Nature, 425(6954), 191-196.
Kawahara, T. L., Michishita, E., Adler, A. S., Damian, M., Berber, E., Lin, M., ... & Chua, K. F. (2009). SIRT6 links histone H3 lysine 9 deacetylation to NF-κB-dependent gene expression and organismal life span. Cell, 136(1), 62-74.
Kiernan, R., Brès, V., Ng, R. W., Coudart, M. P., El Messaoudi, S., Sardet, C., ... & Benkirane, M. (2003). Post-activation turn-off of NF-κB-dependent transcription is regulated by acetylation of p65. Journal of Biological Chemistry, 278(4), 2758-2766.
Lan, F., Cacicedo, J. M., Ruderman, N., & Ido, Y. (2008). SIRT1 modulation of the acetylation status, cytosolic localization, and activity of LKB1: possible role in AMP-activated protein kinase activation. Journal of Biological Chemistry, 283(41), 27628-27635.
Landry, J., Slama, J. T., & Sternglanz, R. (2000). Role of NAD+ in the deacetylase activity of the SIR2-like proteins. Biochemical and biophysical research communications, 278(3), 685-690.
Lee, H. Y., Youn, S. W., Kim, J. Y., Park, K. W., Hwang, C. I., Park, W. Y., ... & Kim, H. S. (2008). FOXO3a turns the tumor necrosis factor receptor signaling towards apoptosis through reciprocal regulation of c-Jun N-terminal kinase and NF-κB. Arteriosclerosis, thrombosis, and vascular biology, 28(1), 112-120.
Li, Z., Zhang, H., Chen, Y., Fan, L., & Fang, J. (2012). Forkhead transcription factor FOXO3a protein activates nuclear factor κB through B-cell lymphoma/leukemia 10 (BCL10) protein and promotes tumor cell survival in serum deprivation. Journal of Biological Chemistry, 287(21), 17737-17745.
Liu, F., Xia, Y., Parker, A. S., & Verma, I. M. (2012). IKK biology. Immunological reviews, 246(1), 239-253.
Li, Q., & Verma, I. M. (2002). NF-κB regulation in the immune system. Nature reviews immunology, 2(10), 725-734.
Lu, J., Zhang, L., Chen, X., Lu, Q., Yang, Y., Liu, J., & Ma, X. (2014). SIRT1 counteracted the activation of STAT3 and NF-κB to repress the gastric cancer growth. International journal of clinical and experimental medicine, 7(12), 5050.
Luo, J., Nikolaev, A. Y., Imai, S. I., Chen, D., Su, F., Shiloh, A., ... & Gu, W. (2001). Negative control of p53 by Sir2α promotes cell survival under stress. Cell, 107(2), 137-148.
Joudah, M. S., Arif, I. S., & Al-Sudani, B. T. (2021). Crosstalk Between Sirt1 Activators And Nf-Κb Axis As A Therapeutic Target To Reduce Pancreatic Cancer. Systematic Reviews in Pharmacy, 12(3), 207-212.
McGlynn, L. M., Zino, S., MacDonald, A. I., Curle, J., Reilly, J. E., Mohammed, Z. M., ... & Shiels, P. G. (2014). SIRT2: tumour suppressor or tumour promoter in operable breast cancer?. European Journal of Cancer, 50(2), 290-301.
Yang, L., Wu, D., Wang, X., & Cederbaum, A. I. (2012). Cytochrome P4502E1, oxidative stress, JNK, and autophagy in acute alcohol-induced fatty liver. Free Radical Biology and Medicine, 53(5), 1170-1180.
Pfluger, P. T., Herranz, D., Velasco-Miguel, S., Serrano, M., & Tschöp, M. H. (2008). Sirt1 protects against high-fat diet-induced metabolic damage. Proceedings of the national academy of sciences, 105(28), 9793-9798.
Rothgiesser, K. M., Erener, S., Waibel, S., Lüscher, B., & Hottiger, M. O. (2010). SIRT2 regulates NF-κB-dependent gene expression through deacetylation of p65 Lys310. Journal of cell science, 123(24), 4251-4258.
Ruderman, N. B., Xu, X. J., Nelson, L., Cacicedo, J. M., Saha, A. K., Lan, F., & Ido, Y. (2010). AMPK and SIRT1: a long-standing partnership?. American Journal of Physiology-Endocrinology and Metabolism.
Salminen, A., & Kaarniranta, K. (2010). Glycolysis links p53 function with NF‐κB signaling: Impact on cancer and aging process. Journal of cellular physiology, 224(1), 1-6.
Eisele, P. S., Salatino, S., Sobek, J., Hottiger, M. O., & Handschin, C. (2013). The peroxisome proliferator-activated receptor γ coactivator 1α/β (PGC-1) coactivators repress the transcriptional activity of NF-κB in skeletal muscle cells. Journal of Biological Chemistry, 288(4), 2246-2260.
Salminen, A., Kauppinen, A., Suuronen, T., & Kaarniranta, K. (2008). SIRT1 longevity factor suppresses NF‐κB‐driven immune responses: regulation of aging via NF‐κB acetylation?. Bioessays, 30(10), 939-942.
Salminen, A., Hyttinen, J. M., & Kaarniranta, K. (2011). AMP-activated protein kinase inhibits NF-κB signaling and inflammation: impact on healthspan and lifespan. Journal of molecular medicine, 89(7), 667-676.
Schug, T. T., Xu, Q., Gao, H., Peres-da-Silva, A., Draper, D. W., Fessler, M. B., ... & Li, X. (2010). Myeloid deletion of SIRT1 induces inflammatory signaling in response to environmental stress. Molecular and cellular biology, 30(19), 4712-4721.
Vaziri, H., Dessain, S. K., Eaton, E. N., Imai, S. I., Frye, R. A., Pandita, T. K., ... & Weinberg, R. A. (2001). hSIR2SIRT1 functions as an NAD-dependent p53 deacetylase. Cell, 107(2), 149-159.
Xie, J., Zhang, X., & Zhang, L. (2013). Negative regulation of inflammation by SIRT1. Pharmacological Research, 67(1), 60-67.
Yao, H., & Rahman, I. (2012). Perspectives on translational and therapeutic aspects of SIRT1 in inflammaging and senescence. Biochemical pharmacology, 84(10), 1332-1339.
Yang, X. D., Tajkhorshid, E., & Chen, L. F. (2010). Functional interplay between acetylation and methylation of the RelA subunit of NF-κB. Molecular and cellular biology, 30(9), 2170-2180.
Yeung, F., Hoberg, J. E., Ramsey, C. S., Keller, M. D., Jones, D. R., Frye, R. A., & Mayo, M. W. (2004). Modulation of NF‐κB‐dependent transcription and cell survival by the SIRT1 deacetylase. The EMBO journal, 23(12), 2369-2380.
Yu, J., & Auwerx, J. (2010). Protein deacetylation by SIRT1: an emerging key post-translational modification in metabolic regulation. Pharmacological research, 62(1), 35-41.
Zhang, H. N., Li, L., Gao, P., Chen, H. Z., Zhang, R., Wei, Y. S., ... & Liang, C. C. (2010). Involvement of the p65/RelA subunit of NF-κB in TNF-α-induced SIRT1 expression in vascular smooth muscle cells. Biochemical and biophysical research communications, 397(3), 569-575.
Zhong, L., D'Urso, A., Toiber, D., Sebastian, C., Henry, R. E., Vadysirisack, D. D., ... & Mostoslavsky, R. (2010). The histone deacetylase Sirt6 regulates glucose homeostasis via Hif1α. Cell, 140(2), 280-293.